Ortholog: Golgi reassembly-stacking protein
KEGG ortholog K26797
Symbol: GORASP, GRASP65_55

[Pathways]
* Autophagy - animal (map04140)

[Genes in model organisms]
* Homo sapiens (human): GORASP2, GORASP1
* Mus musculus (house mouse): Gorasp2, Gorasp1
* Drosophila melanogaster (fruit fly): Dmel_CG7809
* Caenorhabditis elegans (nematode): Y42H9AR.1
* Saccharomyces cerevisiae (budding yeast): GRH1
* Rattus norvegicus (rat): Gorasp2, Gorasp1
* Danio rerio (zebrafish): gorasp1b, gorasp2, gorasp1a
* Schizosaccharomyces pombe (fission yeast): grh1

[References]
* Shorter J et al. GRASP55, a second mammalian GRASP protein involved in the stacking of Golgi cisternae in a cell-free system. EMBO J 18:4949-60 (1999) doi:10.1093/emboj/18.18.4949
* Gee HY et al. Rescue of DeltaF508-CFTR trafficking via a GRASP-dependent unconventional secretion pathway. Cell 146:746-60 (2011) doi:10.1016/j.cell.2011.07.021
